MNXR172215: penicillopepsin

Reaction: p-Nitrophenylalanylamide + N-Acetyl-Ala-Ala-Lys = N-Acetyl-Ala-Ala-Lys-p-nitrophenylalanyl-amide + H2O
Not balanced or not checked.
EC numbers: 3.4.23.20 (penicillopepsin)

The same reaction in each source database:
- SABIO-RK 14329: H2O + N-Acetyl-Ala-Ala-Lys-p-nitrophenylalanyl-amide = p-Nitrophenylalanylamide + N-Acetyl-Ala-Ala-Lys
